# AR-DDC complex

Organism: Homo sapiens
Source: CORUM
Cell line: LNCaP cells
Purification: two hybrid; coimmunoprecipitation; gst pull down
Reference: PMID 12864730

DDC (Aromatic-L-amino-acid decarboxylase) was shown to interact with the androgen receptor (AR) in vitro and in vivo, as well as to increase the transcriptional activity of the receptor in prostate cancer cell lines. This enhancement was inhibited when the transactivation assays were performed in the presence of bicalutamide (anti-androgen). The association of DDC with AR occurs in vivo in the presence and absence of androgen (R1881). DDC also enhances transcriptional activity of other steroid receptors, such as glucocorticoid receptor and estrogen receptor (ESR1).

Subunits (2):
- DDC (dopa decarboxylase): Aromatic-L-amino-acid decarboxylase
- AR (androgen receptor): Androgen receptor

Functions: nucleus; positive regulation of DNA-templated transcription; cellular response to steroid hormone stimulus
Drugs: Using luciferase reporter gene experiments in PC3 cells, it was shown that (the non-FDA approved drug) Metribolone (R1881) increases the activity of the AR-DDC complex (PMID: 12864730). The anti-androgen bicalutamide blocks androgen receptor activity.
